Curated chemical-gene interactions, Comparative Toxicogenomics Database
Organism: Mus musculus

The compound results in decreased activity of protein:
- Cnr1 (PMID 27927913)

The compound results in increased activity of protein:
- Cnr2 (PMID 27927913)

Interactions in context:
- the compound binds to and results in increased activity of CNR2 protein (PMID 27194477)
- CNR2 protein affects the susceptibility to the compound (PMID 30504240)

Effects on cell and tissue processes:
- [the compound binds to and results in increased activity of CNR2 protein] inhibits the reaction [Colforsin results in increased activation of adenylate cyclase activity], in HEK293 Cells (PMID 27194477)
- [the compound binds to and results in increased activity of CNR2 protein] inhibits the reaction [[Colforsin results in increased activation of adenylate cyclase activity] which results in increased abundance of Cyclic AMP], in HEK293 Cells (PMID 27194477)
- [the compound binds to and results in increased activity of CNR2 protein] which results in increased adenylate cyclase-inhibiting G protein-coupled acetylcholine receptor signaling pathway, in HEK293 Cells (PMID 27194477)
- the compound inhibits the reaction [[[CNR2 protein affects the susceptibility to Colforsin] which affects cAMP metabolic process] which results in increased abundance of Cyclic AMP], in HEK293 Cells (PMID 30504240)
- Pertussis Toxin inhibits the reaction [the compound inhibits the reaction [[[CNR2 protein affects the susceptibility to Colforsin] which affects cAMP metabolic process] which results in increased abundance of Cyclic AMP]], in HEK293 Cells (PMID 30504240)
- the compound results in decreased cellular response to electrical stimulus, in Hippocampus, Neurons, Cells, Cultured (PMID 27927913)
- [the compound results in decreased cellular response to electrical stimulus] which results in increased evoked excitatory postsynaptic potential, in Hippocampus, Neurons, Cells, Cultured (PMID 27927913)
- the compound inhibits the reaction [3-(2-hydroxy-4-(1,1-dimethylheptyl)phenyl)-4-(3-hydroxypropyl)cyclohexanol results in increased desensitization of G protein-coupled receptor signaling pathway by arrestin], in CHO Cells (PMID 27927913)
- the compound inhibits the reaction [[3-(2-hydroxy-4-(1,1-dimethylheptyl)phenyl)-4-(3-hydroxypropyl)cyclohexanol results in increased desensitization of G protein-coupled receptor signaling pathway by arrestin] which results in decreased activity of CNR1 protein], in CHO Cells (PMID 27927913)
- the compound inhibits the reaction [Morphine results in decreased sensory perception of pain], in Foot (PMID 30504240)
- the compound inhibits the reaction [Paclitaxel results in increased sensory perception of pain], in Foot (PMID 30504240)

Compound: 3-(1,1-dimethyl-heptyl)-1-hydroxy-9-methoxy-benzo(c)chromen-6-one (MeSH C500321)
